Target: LCN8
Organism: Homo sapiens
Identifier: Q6JVE9
Protein name: Epididymal-specific lipocalin-8

Regulation collected from pathway and interaction resources:
- GATA3 (Trans-acting T-cell-specific transcription factor GATA-3) induces transcription of LCN8 [HTRI, HTRIdb, DoRothEA confidence D; PMID 19559773]

Intercellular roles and location: ecm, secreted